p-Hydroxybenzyldesulphoglucosinolate
KEGG compound C17240
Also called: Desulfo-p-hydroxybenzylglucosinolate

Properties
- Formula: C14H19NO7S
- Exact mass: 345.0882
- Mol weight: 345.37

Reactions
- p-Hydroxyphenylacetothiohydroximate + UDP-glucose <=> p-Hydroxybenzyldesulphoglucosinolate + UDP (R08661, EC 2.4.1.195)
- p-Hydroxybenzyldesulphoglucosinolate + 3'-Phosphoadenylyl sulfate <=> Sinalbin + Adenosine 3',5'-bisphosphate (R08662, EC 2.8.2.-)

Pathways
- 2-Oxocarboxylic acid metabolism (map01210)

Classification
- Glycosides > S-glycosides

Cross-references
- PubChem: 96023648
- ChEBI: 80982
- J-GLOBAL: J991.759D
